PLEKHG2: innate immunity interactions
Curated in InnateDB. Organism: Homo sapiens.

ACTN3 interacts with PLEKHG2 (physical association). two hybrid, PMID 25416956
APP interacts with PLEKHG2 (physical association). protein array, PMID 21832049
EGR1 interacts with PLEKHG2 (physical association; PLEKHG2 dna). chromatin immunoprecipitation array, monocyte, peripheral blood, PMID 19374776